Gene set: KEGG_LYSINE_BIOSYNTHESIS
Species: Arabidopsis thaliana
Database: PlantGSEA
Description: Lysine biosynthesis
Collection: other

Genes (13):
- AK3 (aspartate kinase 3)
- CRR1 (Dihydrodipicolinate reductase, bacterial/plant)
- DHDPS2 (dihydrodipicolinate synthase)
- AK-HSDH I (aspartate kinase-homoserine dehydrogenase i)
- CARAB-AK-LYS (Aspartate kinase family protein)
- AT3G14390 (Pyridoxal-dependent decarboxylase family protein)
- AT1G14810 (semialdehyde dehydrogenase family protein)
- AK-LYS1 (aspartate kinase 1)
- AT5G11880 (Pyridoxal-dependent decarboxylase family protein)
- AK-HSDH II (aspartate kinase-homoserine dehydrogenase ii)
- AT4G33150 (lysine-ketoglutarate reductase/saccharopine dehydrogenase bifunctional enzyme)
- AGD2
- AT3G53580 (diaminopimelate epimerase family protein)
